Text mining of the figure suggests these Homo sapiens genes: PTEN, TSC1, TSC2, RHEB

Caption: Pathways through which E. siraeum regulates fat deposition. E. siraeum reduces fecal tyrosine levels in mice, consequently decreasing blood tyrosine levels. Tyrosine acts as a cofactor in the ATP-ADP conversion reaction, providing phosphate groups to receptor tyrosine kinases (RTKs). Reduced tyrosine levels diminish the phosphorylation level of RTKs, subsequently reducing phosphorylation of the PI3K-AKT pathway and mTORC1. This ultimately leads to a decrease in mRNA transcription levels and lipid synthesis in fat adipocytes. As white adipose tissue is responsible for secreting leptin and the inflammatory cytokine IL-6, the suppression of white adipose tissue results in a corresponding decrease in leptin and IL-6 levels
Paper: Eubacterium siraeum suppresses fat deposition via decreasing the tyrosine-mediated PI3K/AKT signaling pathway in high-fat diet-induced obesity. Xueshuang Lai, et al. Microbiome. 2024;12(NA). PMC11526712, F8
Pathway figure: Pathways through which E
